# Sasanlimab (USAN/INN)
KEGG drug D12839
Also called: Sasanlimab (genetical recombination) (JAN)

Properties
- Formula: C6508H10000N1716O2044S46
- Exact mass: 146367.8461
- Mol weight: 146458.38
- Type: Peptide Monoclonal antibody
- Sequence: (Heavy chain) XVQLVQSGAE VKKPGASVKV SCKASGYTFT SYWINWVRQA PGQGLEWMGN IYPGSSLTNY NEKFKNRVTM TRDTSTSTVY MELSSLRSED TAVYYCARLS TGTFAYWGQG TLVTVSSAST KGPSVFPLAP CSRSTSESTA ALGCLVKDYF PEPVTVSWNS GALTSGVHTF PAVLQSSGLY SLSSVVTVPS SSLGTKTYTC NVDHKPSNTK VDKRVESKYG PPCPPCPAPE FLGGPSVFLF PPKPKDTLMI SRTPEVTCVV VDVSQEDPEV QFNWYVDGVE VHNAKTKPRE EQFNSTYRVV SVLTVLHQDW LNGKEYKCKV SNKGLPSSIE KTISKAKGQP REPQVYTLPP SQEEMTKNQV SLTCLVKGFY PSDIAVEWES NGQPENNYKT TPPVLDSDGS FFLYSRLTVD KSRWQEGNVF SCSVMHEALH NHYTQKSLSL SLGK (Light chain) DIVMTQSPDS LAVSLGERAT INCKSSQSLW DSGNQKNFLT WYQQKPGQPP KLLIYWTSYR ESGVPDRFSG SGSGTDFTLT ISSLQAEDVA VYYCQNDYFY PHTFGGGTKV EIKRTVAAPS VFIFPPSDEQ LKSGTASVVC LLNNFYPREA KVQWKVDNAL QSGNSQESVT EQDSKDSTYS LSSTLTLSKA DYEKHKVYAC EVTHQGLSSP VTKSFNRGEC (Disulfide biridge: H22-H96, H131-L220, H144-H200, H223-H'223, H226-H'226, H258-H318, H364-H422, H'22-H'96, H'131-L'220, H'144-H'200, H'258-H'318, H'364-H'422, L23-L94, L140-L200, L'23-L'94, L'140-L'200)

Efficacy
- Antineoplastic, Immune checkpoint inhibitor, Anti-PD-1 antibody

Targets
- PDCD1 (PD1, CD279)

Pathways of the targets
- Cell adhesion molecule (CAM) interaction (hsa04514)
- T cell receptor signaling pathway (hsa04660)
- PD-L1 expression and PD-1 checkpoint pathway in cancer (hsa05235)

Class
- Antineoplastic
- DG02938  Immune checkpoint inhibitor

Classification
- Anatomical Therapeutic Chemical (ATC) classification > L ANTINEOPLASTIC AND IMMUNOMODULATING AGENTS > L01 ANTINEOPLASTIC AGENTS > L01F MONOCLONAL ANTIBODIES AND ANTIBODY DRUG CONJUGATES > L01FF PD-1/PD-L1 (Programmed cell death protein 1/death ligand 1) inhibitors > L01FF16 Sasanlimab
- Drug groups > Antineoplastic > DG02938  Immune checkpoint inhibitor
- Target-based classification of drugs > Cell surface molecules and ligands > Other cell surface molecules > Immune checkpoints > PDCD1 (PD1, CD279)

Comment
- ATC code: L01FF16

Cross-references
- CAS: 2206792-50-7
- PubChem: 497621252
